# DNA oxidative demethylase
KEGG ortholog K03919
Symbol: alkB
EC: 1.14.11.33

Functional classification:
- KEGG Orthology (KO) > Brite Hierarchies > Protein families: genetic information processing > DNA repair and recombination proteins
- Enzymes > 1. Oxidoreductases > 1.14  Acting on paired donors, with incorporation or reduction of molecular oxygen > 1.14.11  With 2-oxoglutarate as one donor, and incorporation of one atom of oxygen into each donor > 1.14.11.33  DNA oxidative demethylase
- DNA repair and recombination proteins > Prokaryotic type > SSBR (single strand breaks repair) > Direct repair

Genes in model organisms:
- Escherichia coli K-12 MG1655: alkB

Cross-references:
- COG: COG3145
- GO: 0103053

References:
- Falnes PO et al. AlkB-mediated oxidative demethylation reverses DNA damage in Escherichia coli. Nature 419:178-82 (2002) doi:10.1038/nature01048
- Yu B and Hunt JF. Enzymological and structural studies of the mechanism of promiscuous substrate recognition by the oxidative DNA repair enzyme AlkB. Proc Natl Acad Sci U S A 106:14315-20 (2009) doi:10.1073/pnas.0812938106
